Organism: Homo sapiens
Source: HPMR, functional category of intercellular communication
Parent category: receptor

Members (1):
1. GNRHR2

Category: gonadotropin releasing 7tm a